PCDHA12
Organism: Homo sapiens
Protein name: Protocadherin alpha-12

Ligands in cell-cell communication lists:
1. PCDHA12 (Protocadherin alpha-12): listed by CellChatDB v2; PCDH signalling; cell-cell contact; PMID 35253643, 32694982